MNXR136321: palmitoyl-lysylphosphatidylglycerol synthesis

Reaction: diphosphate + AMP + Palmitoyllysylphophatidylglycerol = L-lysine + ATP + Phosphatidylglycerol dihexadecanoyl
Not balanced or not checked.
Compounds:
- diphosphate (MNXM11; chebi:33019), HO7P2, charge -3, SMILES [H]OP(=O)([O-])OP(=O)([O-])[O-]
- AMP (MNXM728294; chebi:456215), C10H12N5O7P, charge -2, SMILES NC1=NC=NC2=C1N=CN2[C@@H]1O[C@H](COP(=O)([O-])[O-])[C@@H](O)[C@H]1O
- Palmitoyllysylphophatidylglycerol (MNXM8990; seedM:cpd15782)
- L-lysine (MNXM1364268; chebi:32551), C6H15N2O2, charge 1, SMILES [NH3+]CCCC[C@H]([NH3+])C(=O)[O-]
- ATP (MNXM3; chebi:30616), C10H12N5O13P3, charge -4, SMILES NC1=NC=NC2=C1N=CN2[C@@H]1O[C@H](COP(=O)([O-])OP(=O)([O-])OP(=O)([O-])[O-])[C@@H](O)[C@H]1O
- Phosphatidylglycerol dihexadecanoyl (MNXM734043; seedM:cpd15538)

The same reaction in each source database:
- ModelSEED rxn10325 (palmitoyl-lysylphosphatidylglycerol synthesis): ATP + L-Lysine + Phosphatidylglycerol dihexadecanoyl = PPi + AMP + H+ + Palmitoyllysylphophatidylglycerol
